16-Hydroxytabersonine (cpd08454) in ModelSEED biochemistry

formula C21H25N2O3, charge 1, mass 352.0; SMILES CC[C@]12C=CC[NH+]3CC[C@]4(C(=C(C(=O)OC)C1)Nc1cc(O)ccc14)[C@@H]32; InChIKey FXUFRJQCBVSCRZ-ACRUOGEOSA-O

Synonyms: (5alpha,9beta,12beta,19alpha)-16-hydroxy-3-(methoxycarbonyl)-2,3,6,7-tetradehydroaspidospermidin-9-ium; 16-hydroxytabersoninium cation; 16-hydroxytabersoninium(1+)

KEGG C11643; MetaCyc 16-HYDROXYTABERSONINE; ChEBI 58239

Formed in:
- NADPH + O2 + H+ + Tabersonine => H2O + NADP + 16-Hydroxytabersonine (rxn04086, EC 1.14.13.73)
- O2 + Tabersonine + reduced [NADPH--hemoprotein reductase] <=> H2O + H+ + 16-Hydroxytabersonine + oxidized [NADPH--hemoprotein reductase] (rxn48886)
Consumed in:
- S-Adenosyl-L-methionine + 16-Hydroxytabersonine <=> S-Adenosyl-homocysteine + H+ + 16-Methoxytabersonine (rxn04114, EC 2.1.1.94)